Pathway figure: Regulatory mechanisms of AMPK in MASH-associated inflammatory response
Paper: Research progress on AMPK in the pathogenesis and treatment of MASLD. Jiang Feng, et al. Front Immunol. 2025;16(NA). PMC11932893, F3
Possible Homo sapiens genes, matched automatically to the figure's text: SIRT1, HDAC5, FNIP1, MFF, ULK1, IL1B, SMAD2, SMAD3, MTOR, SOD2

Caption: Regulatory mechanisms of AMPK in MASH-associated inflammatory response. (A) Intercellular pro-inflammatory mediator network in MASH pathology: Hepatocyte injury releases DAMPs, triggering macrophage activation and production of pro-inflammatory mediators (cytokines, ROS, NO, and chemokines), which amplify inflammatory responses and induce hepatic stellate cell activation. (B) AMPK regulation of inflammatory response in hepatocytes: In hepatocytes, AMPK inhibits inflammatory cytokine expression through SIRT1-mediated p65 deacetylation. Meanwhile, AMPK regulates mitochondrial quality through multiple levels: promoting mitochondrial biogenesis via p38MAPK/SIRT1/HDAC5/FNIP1-PGC1α axis; regulating mitochondrial dynamics through MFF; coordinating mitophagy via FNIP1-TFEB/TFE3 and Parkin/ULK1-NIX dual pathways. Additionally, AMPK enhances antioxidant defense by activating Nrf2 and inhibits apoptotic cascade initiation through Procaspase-6 phosphorylation. (C) AMPK regulation of inflammatory response in macrophages: In Kupffer cells, AMPK reduces pro-inflammatory mediator production by inhibiting NF-κB/IκBα and iNOS/NO signaling pathways while activating the SIRT1-TTP axis. In monocyte-derived macrophages, decreased AMPK activity leads to mTOR/PGC1α pathway activation, resulting in metabolic reprogramming and mitochondrial dysfunction, increased ROS production, and exacerbated inflammatory response. (D) AMPK regulation of fibrosis in hepatic stellate cells: Competitively binding with p300 to inhibit SMAD2/3-mediated collagen expression; suppressing TGF-β signaling through NO/sGC/cGMP-mediated SMAD7 upregulation; reducing cellular pH by inhibiting v-ATPase activity; suppressing ROS-AKT signaling pathway through antioxidant enzyme upregulation; inhibiting HSC proliferation via p53-p21/p27 axis and NF-κB/mTOR pathway
